Organism: Bacillus subtilis 168
Source: SubtiWiki

Genes in order:
1. ald (BSU_31930): L-alanine dehydrogenase
2. yukJ (BSU_31945): unknown

Activated by: adeR
Sigma factor: sigA

Operon: ald-yukJ operon
